# NGRN complex

Organism: Homo sapiens
Source: CORUM
Cell line: K562, HeLa, HEK293T cells
Purification: anti tag coimmunoprecipitation
Reference: PMID 27667664

The NGRN complex regulates the mitochondrial 16S rRNA and intra-mitochondrial translation.

Subunits (6):
- TRUB2 (TruB pseudouridine synthase family member 2): Pseudouridylate synthase TRUB2, mitochondrial
- RCC1L (RCC1 like): RCC1-like G exchanging factor-like protein
- FASTKD2 (FASTK mitochondrial RNA regulator 2): FAST kinase domain-containing protein 2, mitochondrial
- NGRN (neugrin, neurite outgrowth associated): Neugrin
- RPUSD4 (RNA pseudouridine synthase D4): Pseudouridylate synthase RPUSD4, mitochondrial
- RPUSD3 (RNA pseudouridine synthase D3): Mitochondrial mRNA pseudouridine synthase RPUSD3

Functions: mitochondrion; oxidative phosphorylation; rRNA binding; regulation of mitochondrial translation
